The proposed model of miR-29a exerting a protective effect by targeting CD36 and modulating downstream signaling pathway in HFD-elicited liver fibrosis
MicroRNA-29a Suppresses CD36 to Ameliorate High Fat Diet-Induced Steatohepatitis and Liver Fibrosis in Mice. Hung-Yu Lin, et al. Cells. 2019 Oct;8(10):1298. PMC6830328, F8

The proposed model of miR-29a exerting a protective effect by targeting CD36 and modulating downstream signaling pathway in HFD-elicited liver fibrosis. HFD causes considerable fatty acid influx into the liver, leading to the up-regulation of PPARγ, TFAM, and mtDNA content. MtDNA and mitochondrial-derived reactive oxygen species can initiate an inflammatory response, leading to the release of such pro-inflammatory cytokines as MCP-1 and IL-6. Chronic inflammation is a stimulator for EMT, which is characterized by the up-regulation of typical makers like snail and vimentin. Activation of EMT facilitates the transformation of hepatic stellate cells to myofibroblasts, contributing to the progression of liver fibrosis. Of particular note, miR-29a can exert an anti-NAFLD effect by targeting CD36 3’UTR and repressing its expression, which may decrease intracellular fatty acid influx, subsequently reducing the up-regulation of PPARγ, TFAM, and mtDNA content, modulating downstream inflammatory response and EMT, and ultimately mitigating liver fibrosis.
